5,6-dihydrouridine(16) in tRNA (cpd42479) in ModelSEED biochemistry

Consumed in:
- NADP + 5,6-dihydrouridine(16) in tRNA <=> NADPH + H+ + uridine(16) in tRNA (rxn53487)
- NAD + 5,6-dihydrouridine(16) in tRNA <=> NADH + H+ + uridine(16) in tRNA (rxn53488)